A KEGG ortholog group

Functional classification:
KEGG Orthology (KO) > Brite Hierarchies > Protein families: signaling and cellular processes > Domain-containing proteins not elsewhere classified
Domain-containing proteins not elsewhere classified > Pleckstrin homology (PH) domain-containing proteins > Other PH domain-containing proteins

The ortholog described above: inactive phospholipase C-like protein 2
KEGG ortholog K15370
Symbol: PLCL2

Genes in model organisms:
Homo sapiens (human): PLCL2
Mus musculus (house mouse): Plcl2
Rattus norvegicus (rat): Plcl2
Danio rerio (zebrafish): plcl2, plcl5

References:
Otsuki M et al. Identification and characterization of a new phospholipase C-like protein, PLC-L(2). Biochem Biophys Res Commun 266:97-103 (1999) PMID:10581172
Takenaka K et al. Role of phospholipase C-L2, a novel phospholipase C-like protein that lacks lipase activity, in B-cell receptor signaling. Mol Cell Biol 23:7329-38 (2003) PMID:14517301
